# TLR1
Organism: Homo sapiens
Identifier: Q15399
Protein name: Toll-like receptor 1

Regulation collected from pathway and interaction resources:
- HSP90B1 (Endoplasmin) acts on TLR1 [CellTalkDB, Fantom5, HPRD, InnateDB, iTALK; PMID 32196115, 11584270]
- BGN (Biglycan) acts on TLR1 [CellTalkDB, EMBRACE, Fantom5, STRING, Wang, iTALK; PMID 32196115]
- CD14 (Monocyte differentiation antigen CD14) activates TLR1 [CellTalkDB, Wang; PMID 15714590]
- VCAN (Versican core protein) acts on TLR1 [CellTalkDB, Fantom5, STRING, Wang, iTALK; PMID 32196115]
- ATF2 (Cyclic AMP-dependent transcription factor ATF-2) induces transcription of TLR1 [ExTRI, NTNU.Curated; PMID 17664270]
- FOXP3 (Forkhead box protein P3) regulates transcription of TLR1 [HTRIdb; PMID 20554955]
- JUN (Transcription factor Jun) induces transcription of TLR1 [ExTRI, NTNU.Curated; PMID 17664270]
- JUND (Transcription factor JunD) induces transcription of TLR1 [ENCODE-distal, ExTRI, NTNU.Curated; PMID 17664270]
- hsa-miR-15a-3p targets the mRNA of TLR1 [ncRDeathDB; PMID 25442346]
- hsa-miR-15a-5p targets the mRNA of TLR1 [ncRDeathDB; PMID 25442346]
- hsa-miR-16 targets the mRNA of TLR1 [ncRDeathDB; PMID 25442346]
- hsa-miR-16-1* targets the mRNA of TLR1 [ncRDeathDB; PMID 25442346]
- hsa-miR-16-2-3p targets the mRNA of TLR1 [ncRDeathDB; PMID 25442346]
- Binding partners, no direction known: DHX36 [HPRD, InnateDB; PMID 16482509]; HSPD1 [HPRD, InnateDB; PMID 16482509]; MYD88 [Cui2007, InnateDB, Wang; PMID 19717524, 22673208]; TIRAP [Cui2007, InnateDB, Wang; PMID 19717524, 22673208]; TLR10 [HINT, HPMR, HPRD, InnateDB; PMID 15728506, 23155421]; TLR2 [Cui2007, HINT, HPMR, HPRD, InnateDB, KEGG, Macrophage, Wang; PMID 12077222, 16848791, 17889651, 23155421, 16455995, 20348427, 22673208]; TLR6 [HINT, HPMR; PMID 23155421, 33961781, 16455995]; TRAP1 [HPRD, InnateDB; PMID 16482509]

Intercellular roles and location: cell surface, extracellular, intracellular, plasma membrane, plasma membrane transmembrane, receptor, transmembrane, transmembrane predicted